MNXR191631: hex-5-enoyl-[acyl-carrier protein] acetylenase

Reaction: O-[S-5-hexynoylpantetheine-4'-phosphoryl]serine residue (MNXM147237) + 4 an oxidized ferredoxin [iron-sulfur] cluster (MNXM178) + 4 H2O (WATER) = 4 a reduced ferredoxin [iron-sulfur] cluster (MNXM169) + 4 H(+) (MNXM1) + O-(S-hexanoylpantetheine-4'-phosphoryl)-L-serine residue (MNXM728620) + 2 O2 (MNXM735438)
Mass and charge balanced.
Compounds:
- O-[S-5-hexynoylpantetheine-4'-phosphoryl]serine residue (MNXM147237; chebi:86299), C20H31N3O9PS*2, charge -1, SMILES [*]N[C@@H](COP(=O)([O-])OCC(C)(C)[C@@H](O)C(=O)NCCC(=O)NCCSC(=O)CCCC#C)C([*])=O
- an oxidized ferredoxin [iron-sulfur] cluster (MNXM178; metacycM:Oxidized-ferredoxins), Fe2S2*8, charge 2, SMILES [*][*][Fe+3]1([*][*])[S-2][Fe+3]([*][*])([*][*])[S-2]1
- H2O (WATER; mnx:WATER), H2O, charge 0, SMILES [H]O[H]
- a reduced ferredoxin [iron-sulfur] cluster (MNXM169; metacycM:Reduced-ferredoxins), Fe2S2*8, charge 1, SMILES [*][*][Fe+2]1([*][*])[S-2][Fe+3]([*][*])([*][*])[S-2]1
- H(+) (MNXM1; mnx:PROTON), H, charge 1, SMILES [H+]
- O-(S-hexanoylpantetheine-4'-phosphoryl)-L-serine residue (MNXM728620; chebi:78459), C20H35N3O9PS*2, charge -1, SMILES [*]N[C@@H](COP(=O)([O-])OCC(C)(C)[C@@H](O)C(=O)NCCC(=O)NCCSC(=O)CCCCC)C([*])=O
- O2 (MNXM735438; chebi:15379), O2, charge 0, SMILES O=O
EC numbers: 1.14.19.40 (hex-5-enoyl-[acyl-carrier protein] acetylenase)

The same reaction in each source database:
- MetaCyc RXN-16464: a hexanoyl-[acp] + 4 a reduced ferredoxin [iron-sulfur] cluster + 2 dioxygen + 4 H+ => a 5-hexynoyl-[acp] + 4 an oxidized ferredoxin [iron-sulfur] cluster + 4 H2O
